cobaltous chloride
Ochotona curzoniae, Comparative Toxicogenomics Database, MeSH C018021

Cobaltous chloride results in increased expression of mRNA:
- IGFBP1 (PMID 16990490)

Cobaltous chloride results in increased expression of protein:
- IGFBP1 (PMID 16990490)
